Pyridoxine 5'-phosphate biosynthesis in Salmonella schwarzengrund (strain CVM19633)

Class: Cofactor biosynthesis

Sub-pathway: pyridoxine 5'-phosphate from D-erythrose 4-phosphate
Step 1 of 5: D-erythrose-4-phosphate dehydrogenase, gene epd (SeSA_A3243), UniProt B4TV39, EC 1.2.1.72
  D-erythrose 4-phosphate + NAD(+) + H2O = 4-phospho-D-erythronate + NADH + 2 H(+) [RHEA:12056]
  Location: Cytoplasm
  Function: Catalyzes the NAD-dependent conversion of D-erythrose 4-phosphate to 4-phosphoerythronate.
  Evidence for the pathway: by sequence model
Step 2 of 5: Erythronate-4-phosphate dehydrogenase, gene pdxB (SeSA_A2600), UniProt B4TQA6, EC 1.1.1.290
  4-phospho-D-erythronate + NAD(+) = (R)-3-hydroxy-2-oxo-4-phosphooxybutanoate + NADH + H(+) [RHEA:18829]
  Location: Cytoplasm
  Function: Catalyzes the oxidation of erythronate-4-phosphate to 3-hydroxy-2-oxo-4-phosphonooxybutanoate.
  Evidence for the pathway: by sequence model
Step 3 of 5: Phosphoserine aminotransferase, gene serC (SeSA_A1090), UniProt B4TRT8, EC 2.6.1.52
  O-phospho-L-serine + 2-oxoglutarate = 3-phosphooxypyruvate + L-glutamate [RHEA:14329]
  4-(phosphooxy)-L-threonine + 2-oxoglutarate = (R)-3-hydroxy-2-oxo-4-phosphooxybutanoate + L-glutamate [RHEA:16573]
  Cofactors: pyridoxal 5'-phosphate
  Location: Cytoplasm
  Evidence for the pathway: by sequence model
